Organism: Vibrio harveyi (Beneckea harveyi)

Member: Long-chain acyl-protein thioester reductase, gene luxC, UniProt P08639, EC 1.2.1.50
  a long-chain fatty aldehyde + NADP(+) + CoA = a long-chain fatty acyl-CoA + NADPH + H(+) [RHEA:15437]
  Function: LuxC is the fatty acid reductase enzyme responsible for synthesis of the aldehyde substrate for the luminescent reaction catalyzed by luciferase.
Member: Acyl transferase, gene luxD, UniProt P05521, EC 2.3.1.-
  Function: Acyl transferase is part of the fatty acid reductase system required for aldehyde biosynthesis; it produces fatty acids for the luminescent reaction.
Member: Long-chain-fatty-acid--luciferin-component ligase, gene luxE, UniProt P14286, EC 6.2.1.19
  a long-chain fatty acid + L-cysteinyl-[protein] + ATP = an S-(long-chain fatty acyl)-L-cysteinyl-[protein] + AMP + diphosphate [RHEA:20101]

Pathway: fatty acid reduction for biolumincescence (lipid metabolism) in Vibrio harveyi (Beneckea harveyi).
